Pathway: pyrroloquinoline quinone biosynthesis
Organism: Ruegeria pomeroyi (strain ATCC 700808 / DSM 15171 / DSS-3) (Silicibacter pomeroyi)

Class: Cofactor biosynthesis

Member: Coenzyme PQQ synthesis protein A, gene pqqA (SPO1504), UniProt Q5LTB0
  Function: Required for coenzyme pyrroloquinoline quinone (PQQ) biosynthesis. PQQ is probably formed by cross-linking a specific glutamate to a specific tyrosine residue and excising these residues from the peptide.
  Evidence for the pathway: by sequence model
Member: Coenzyme PQQ synthesis protein B, gene pqqB (SPO1503), UniProt Q5LTB1
  Function: May be involved in the transport of PQQ or its precursor to the periplasm, in association with PQQ biosynthesis, but is not absolutely required for this synthesis.
Member: Pyrroloquinoline-quinone synthase, gene pqqC (SPO1502), UniProt Q5LTB2, EC 1.3.3.11
  6-(2-amino-2-carboxyethyl)-7,8-dioxo-1,2,3,4,7,8-hexahydroquinoline-2,4-dicarboxylate + 3 O2 = pyrroloquinoline quinone + 2 H2O2 + 2 H2O + H(+) [RHEA:10692]
  Evidence for the pathway: by sequence model
Member: PqqA binding protein, gene pqqD (SPO1501), UniProt Q5LTB3
  Function: Functions as a PqqA binding protein and presents PqqA to PqqE, in the pyrroloquinoline quinone (PQQ) biosynthetic pathway.
  Evidence for the pathway: by sequence model
Member: PqqA peptide cyclase, gene pqqE (SPO1500), UniProt Q5LTB4, EC 1.21.98.4
  [PQQ precursor protein] + S-adenosyl-L-methionine = E-Y cross-linked-[PQQ precursor protein] + 5'-deoxyadenosine + L-methionine + H(+) [RHEA:56836]
  Cofactors: [4Fe-4S] cluster
  Evidence for the pathway: by sequence model
